Pathway: galactose metabolism
Organism: Mycobacterium tuberculosis (strain ATCC 25177 / H37Ra)

Class: Carbohydrate metabolism

Member: Galactokinase, gene galK (MRA_0629), UniProt A5U003, EC 2.7.1.6
  alpha-D-galactose + ATP = alpha-D-galactose 1-phosphate + ADP + H(+) [RHEA:13553]
  Location: Cytoplasm
  Function: Catalyzes the transfer of the gamma-phosphate of ATP to D-galactose to form alpha-D-galactose-1-phosphate (Gal-1-P).
  Evidence for the pathway: by sequence model
